MTOR: innate immunity interactions
Curated in InnateDB. Organism: Homo sapiens.

AKT1S1 interacts with MTOR (physical association). anti bait coimmunoprecipitation, epithelial cell, cervical cancer cell line, PMID 18030348; coimmunoprecipitation, epithelial cell, cervical cancer cell line, PMID 18030348; coimmunoprecipitation, kidney cell line, PMID 17277771; anti tag coimmunoprecipitation, kidney cell line, PMID 17277771; pull down, kidney cell line, PMID 17517883; anti tag coimmunoprecipitation, kidney cell line, PMID 17517883; coimmunoprecipitation, kidney cell line, PMID 17604271; coimmunoprecipitation, epithelial cell, melanoma cell line, PMID 18570873; coimmunoprecipitation, kidney tumor cell line, PMID 19114562; affinity chromatography technology, PMID 17386266; affinity chromatography technology, PMID 19446321; affinity chromatography technology, PMID 18030348; affinity chromatography technology, PMID 18570873; affinity chromatography technology, PMID 19114562
CLIP1 interacts with MTOR (phosphorylation reaction). in-gel kinase assay, kidney cell line, PMID 12231510
Complex of 3 interactors (phosphorylation reaction). in-gel kinase assay, kidney cell line, PMID 18030348
Complex of 3 interactors (phosphorylation reaction). in-gel kinase assay, kidney cell line, PMID 18030348; protein kinase assay, kidney cell line, PMID 17517883; in-gel kinase assay, kidney cell line, PMID 17604271
Complex of 3 interactors (phosphorylation reaction). protein kinase assay, kidney cell line, PMID 18925875
Complex of 3 interactors (phosphorylation reaction; AKT1 as enzyme target). protein kinase assay, kidney cell line, PMID 15718470; protein kinase assay, epithelial cell, cervical cancer cell line, PMID 16603397; in-gel kinase assay, kidney cell line, PMID 17545609; protein kinase assay, epithelial cell, cervical cancer cell line, PMID 18411301
Complex of 3 interactors (phosphorylation reaction; EIF4EBP1 as enzyme target). in-gel kinase assay, kidney cell line, PMID 16824195; in-gel kinase assay, kidney cell line, PMID 15066126
Complex of 3 interactors (phosphorylation reaction; MTOR as enzyme, EIF4EBP1 as enzyme target). in-gel kinase assay, kidney cell line, PMID 16824195; in-gel kinase assay, kidney cell line, PMID 15066126
Complex of 3 interactors (physical association). coimmunoprecipitation, epithelial cell of lung, lung adenocarcinoma cell line, PMID 12807916
Complex of 3 interactors (physical association). coimmunoprecipitation, kidney cell line, PMID 15268862; coimmunoprecipitation, fibroblast, lung cell line, PMID 18614546
Complex of 3 interactors (physical association). coimmunoprecipitation, kidney cell line, PMID 15268862; coimmunoprecipitation, kidney cell line, PMID 17277771
Complex of 3 interactors (physical association). coimmunoprecipitation, kidney cell line, PMID 17043309; anti tag coimmunoprecipitation, kidney cell line, PMID 17043309; coimmunoprecipitation, kidney cell line, PMID 17277771
Complex of 3 interactors (physical association). coimmunoprecipitation, kidney cell line, PMID 17386266
Complex of 4 interactors (phosphorylation reaction). protein kinase assay, epithelial cell, cervical cancer cell line, PMID 18566586; protein kinase assay, kidney cell line, PMID 16919458
Complex of 4 interactors (phosphorylation reaction). protein kinase assay, kidney cell line, PMID 18411301
Complex of 4 interactors (physical association). coimmunoprecipitation, epithelial cell, prostate adenocarcinoma cell, PMID 18519641
Complex of 4 interactors (physical association). coimmunoprecipitation, fibroblast, lung cell line, PMID 18614546
Complex of 4 interactors (physical association). coimmunoprecipitation, kidney cell line, PMID 17277771
Complex of 5 interactors (physical association). coimmunoprecipitation, kidney cell line, PMID 17461779
EIF3B interacts with MTOR (physical association). coimmunoprecipitation, kidney cell line, PMID 16286006; affinity chromatography technology, PMID 21045808; affinity chromatography technology, PMID 16286006; affinity chromatography technology, PMID 18423201
EIF4EBP1 interacts with MTOR (physical association). anti tag coimmunoprecipitation, kidney cell line, PMID 12747827; affinity chromatography technology, PMID 15767663; affinity chromatography technology, PMID 12150926; affinity chromatography technology, PMID 16798736; affinity chromatography technology, PMID 12150925
FKBP8 interacts with MTOR (physical association). coimmunoprecipitation, kidney cell line, PMID 17991864; affinity chromatography technology, PMID 17991864
HSPA1B interacts with MTOR (physical association). coimmunoprecipitation, epithelial cell, cervical cancer cell line, PMID 18505677
IRS1 interacts with MTOR (physical association). coimmunoprecipitation, epithelial cell, breast adenocarcinoma cell line, PMID 15952059; affinity chromatography technology, PMID 11287630; affinity chromatography technology, PMID 16354680
MAPKAP1 interacts with MTOR (physical association). coimmunoprecipitation, kidney cell line, PMID 16962653; coimmunoprecipitation, kidney cell line, PMID 17461779; anti bait coimmunoprecipitation, epithelial cell, cervical cancer cell line, PMID 18030348; coimmunoprecipitation, epithelial cell, prostate adenocarcinoma cell, PMID 18566586; coimmunoprecipitation, kidney cell line, PMID 17277771; anti tag coimmunoprecipitation, kidney cell line, PMID 17277771; anti tag coimmunoprecipitation, kidney cell line, PMID 16919458; coimmunoprecipitation, epithelial cell, cervical cancer cell line, PMID 16919458; coimmunoprecipitation, epithelial cell, melanoma cell line, PMID 18570873; affinity chromatography technology, PMID 21045808; affinity chromatography technology, PMID 17461779; affinity chromatography technology, PMID 16962653; affinity chromatography technology, PMID 17043309; affinity chromatography technology, PMID 21177249; affinity chromatography technology, PMID 19875983; affinity chromatography technology, PMID 18505677; affinity chromatography technology, PMID 18030348; affinity chromatography technology, PMID 18570873; affinity chromatography technology, PMID 18566586
MLST8 interacts with MTOR (physical association). anti bait coimmunoprecipitation, epithelial cell, cervical cancer cell line, PMID 18030348; coimmunoprecipitation, kidney cell line, PMID 17277771; anti tag coimmunoprecipitation, kidney cell line, PMID 16919458; coimmunoprecipitation, kidney cell line, PMID 12718876; anti tag coimmunoprecipitation, kidney cell line, PMID 12718876; coimmunoprecipitation, kidney cell line, PMID 15066126; affinity chromatography technology, PMID 20427287; affinity chromatography technology, PMID 20562859; affinity chromatography technology, PMID 12719976; affinity chromatography technology, PMID 16183647; affinity chromatography technology, PMID 15066126; affinity chromatography technology, PMID 15459249; affinity chromatography technology, PMID 16798736; affinity chromatography technology, PMID 12718876; affinity chromatography technology, PMID 22258093; affinity chromatography technology, PMID 18505677; affinity chromatography technology, PMID 19446321; affinity chromatography technology, PMID 21321085; affinity chromatography technology, PMID 18030348
MTOR interacts with ABL1 (physical association). coimmunoprecipitation, epithelial cell, breast adenocarcinoma cell line, PMID 10753870; affinity chromatography technology, PMID 10753870
MTOR interacts with CHUK (physical association). coimmunoprecipitation, epithelial cell, prostate adenocarcinoma cell, PMID 18519641; coimmunoprecipitation, epithelial cell, cervical cancer cell line, PMID 18490760; affinity chromatography technology, PMID 18490760; affinity chromatography technology, PMID 18519641
MTOR interacts with CLIP1 (physical association). coimmunoprecipitation, kidney cell line, PMID 12231510; affinity chromatography technology, PMID 12231510
MTOR interacts with FKBP1A (physical association). pull down, fibroblast, kidney, PMID 9334222; experimental interaction detection, PMID 7539137; affinity chromatography technology, PMID 15467718; affinity chromatography technology, PMID 15268862
MTOR interacts with Fbxw7 (physical association). anti tag coimmunoprecipitation, kidney cell line, PMID 18787170
MTOR interacts with Fkbp1a (physical association). pull down, kidney cell line, PMID 15467718
MTOR interacts with GPHN (physical association). pull down, kidney cell line, PMID 10325225; affinity chromatography technology, PMID 10325225
MTOR interacts with MTOR (phosphorylation reaction). in-gel kinase assay, ovary cell line, PMID 9334222; in-gel kinase assay, PMID 19225151
MTOR interacts with MTOR (phosphorylation reaction; MTOR as self, MTOR as self). in-gel kinase assay, ovary cell line, PMID 9334222; in-gel kinase assay, PMID 19225151
MTOR interacts with PREX2 (physical association). anti tag coimmunoprecipitation, kidney cell line, PMID 17565979; affinity chromatography technology, PMID 17565979
MTOR interacts with PRR5L (physical association). anti tag coimmunoprecipitation, kidney cell line, PMID 17461779; anti bait coimmunoprecipitation, epithelial cell, cervical cancer cell line, PMID 18030348; anti tag coimmunoprecipitation, epithelial cell, cervical cancer cell line, PMID 18030348; pull down, epithelial cell, cervical cancer cell line, PMID 18030348; affinity chromatography technology, PMID 18030348
MTOR interacts with Prkcd (physical association). anti tag coimmunoprecipitation, epithelial cell, breast adenocarcinoma cell line, PMID 15952059
MTOR interacts with RICTOR (physical association). coimmunoprecipitation, epithelial cell, cervical cancer cell line, PMID 15268862; coimmunoprecipitation, kidney cell line, PMID 15809305; coimmunoprecipitation, kidney cell line, PMID 16603397; coimmunoprecipitation, kidney cell line, PMID 15467718; coimmunoprecipitation, epithelial cell, cervical cancer cell line, PMID 16962653; coimmunoprecipitation, kidney cell line, PMID 17461779; anti tag coimmunoprecipitation, kidney cell line, PMID 17461779; coimmunoprecipitation, kidney cell line, PMID 17599906; anti tag coimmunoprecipitation, kidney cell line, PMID 17599906; anti bait coimmunoprecipitation, epithelial cell, cervical cancer cell line, PMID 18030348; coimmunoprecipitation, epithelial cell, cervical cancer cell line, PMID 18030348; coimmunoprecipitation, kidney cell line, PMID 18925875; coimmunoprecipitation, kidney cell line, PMID 18614546; coimmunoprecipitation, kidney cell line, PMID 17277771; coimmunoprecipitation, kidney cell line, PMID 17604271; coimmunoprecipitation, epithelial cell, cervical cancer cell line, PMID 16919458; two hybrid, PMID 18505677; coimmunoprecipitation, epithelial cell, melanoma cell line, PMID 18570873; coimmunoprecipitation, kidney tumor cell line, PMID 19114562; coimmunoprecipitation, kidney cell line, PMID 19145465; coimmunoprecipitation, epithelial cell, prostate adenocarcinoma cell, PMID 18339839; affinity chromatography technology, PMID 20427287; affinity chromatography technology, PMID 15467718; affinity chromatography technology, PMID 15268862; affinity chromatography technology, PMID 17461779; affinity chromatography technology, PMID 21045808; affinity chromatography technology, PMID 16919458; affinity chromatography technology, PMID 16183647; affinity chromatography technology, PMID 17043309; affinity chromatography technology, PMID 16962653; affinity chromatography technology, PMID 16603397; affinity chromatography technology, PMID 22285861; affinity chromatography technology, PMID 22544753; affinity chromatography technology, PMID 17386266; affinity chromatography technology, PMID 18566587; affinity chromatography technology, PMID 21177249; affinity chromatography technology, PMID 19145465; affinity chromatography technology, PMID 19446321; affinity chromatography technology, PMID 19875983; affinity chromatography technology, PMID 17565979; affinity chromatography technology, PMID 21321085; affinity chromatography technology, PMID 23297343; affinity chromatography technology, PMID 18505677; affinity chromatography technology, PMID 19619545; affinity chromatography technology, PMID 22990118; anti bait coimmunoprecipitation, PMID 23953116; anti bait coimmunoprecipitation, PMID 24375676; affinity chromatography technology, PMID 18030348; affinity chromatography technology, PMID 18339839; affinity chromatography technology, PMID 18570873; affinity chromatography technology, PMID 18566586; affinity chromatography technology, PMID 19114562; anti bait coimmunoprecipitation, PMID 22307628; anti bait coimmunoprecipitation, PMID 23263282
MTOR interacts with STAT1 (physical association). coimmunoprecipitation, epithelial cell of lung, lung adenocarcinoma cell line, PMID 12807916; affinity chromatography technology, PMID 12807916; affinity chromatography technology, PMID 19553685; proximity ligation assay, PMID 25241761
MTOR interacts with STAT3 (physical association). coimmunoprecipitation, T cell, peripheral blood mononuclear cell, PMID 15522880; affinity chromatography technology, PMID 15522880; affinity chromatography technology, PMID 23329839
MTOR interacts with Sgk1 (physical association; Sgk1 as enzyme, MTOR as enzyme target). anti tag coimmunoprecipitation, epithelial cell, melanoma cell line, PMID 18570873
MTOR interacts with TERT (physical association). affinity chromatography technology, PMID 15843522; coimmunoprecipitation, natural killer cell, lymphoma cell line, PMID 15843522
MTOR interacts with UBQLN1 (physical association). two hybrid, PMID 11853878; pull down, fibroblast, kidney, PMID 11853878; anti tag coimmunoprecipitation, fibroblast, kidney, PMID 11853878; affinity chromatography technology, PMID 11853878
MTOR physically associates with MTOR (physical association). anti tag coimmunoprecipitation, fibroblast, kidney, PMID 16870609; affinity chromatography technology, PMID 17360675; affinity chromatography technology, PMID 16870609; beta lactamase complementation, PMID 11438723
MTOR physically interacts with TRAF2 (physical interaction). tandem affinity purification, kidney cell line, PMID 14743216
PBX1 interacts with MTOR (physical association; MTOR dna). chromatin immunoprecipitation assay, epithelial cell, ovary adenocarcinoma cell line, PMID 27590741
PML interacts with MTOR (physical association). coimmunoprecipitation, kidney cell line, PMID 16915281; affinity chromatography technology, PMID 16915281
PREX1 interacts with MTOR (physical association). two hybrid, PMID 17565979; anti tag coimmunoprecipitation, kidney cell line, PMID 17565979; coimmunoprecipitation, epithelial cell, cervical cancer cell line, PMID 17565979; affinity chromatography technology, PMID 17565979
PRKAR1A interacts with MTOR (physical association). anti tag coimmunoprecipitation, kidney cell line, PMID 16963469
PRKCD interacts with MTOR (physical association). coimmunoprecipitation, kidney cell line, PMID 10698949; coimmunoprecipitation, epithelial cell, breast adenocarcinoma cell line, PMID 15952059; affinity chromatography technology, PMID 10698949
PRR5 interacts with MTOR (physical association). anti tag coimmunoprecipitation, kidney cell line, PMID 17461779; coimmunoprecipitation, kidney cell line, PMID 17461779; anti tag coimmunoprecipitation, kidney cell line, PMID 17599906; coimmunoprecipitation, kidney cell line, PMID 17599906; pull down, kidney cell line, PMID 17599906; affinity chromatography technology, PMID 17461779; affinity chromatography technology, PMID 18505677
Phosphorylation of DAP by MTOR (phosphorylation reaction; MTOR as enzyme, DAP as enzyme target). protein kinase assay, epithelial cell, embryonic kidney cell line, PMID 20537536
Phosphorylation (phosphorylation reaction). protein kinase assay, kidney cell line, PMID 17991864; in-gel kinase assay, kidney cell line, PMID 17517883; in-gel kinase assay, kidney cell line, PMID 9465032; in-gel kinase assay, epithelial cell, breast adenocarcinoma cell line, PMID 17693255; in-gel kinase assay, kidney cell line, PMID 12150926; in-gel kinase assay, kidney cell line, PMID 12604610; protein kinase assay, epithelial cell, embryonic kidney cell line, PMID 20537536
Phosphorylation of EIF4EBP1 by MTOR (phosphorylation reaction; MTOR as enzyme, EIF4EBP1 as enzyme target). protein kinase assay, kidney cell line, PMID 17991864; in-gel kinase assay, kidney cell line, PMID 17517883; in-gel kinase assay, kidney cell line, PMID 9465032; in-gel kinase assay, epithelial cell, breast adenocarcinoma cell line, PMID 17693255; in-gel kinase assay, kidney cell line, PMID 12150926; in-gel kinase assay, kidney cell line, PMID 12604610; protein kinase assay, epithelial cell, embryonic kidney cell line, PMID 20537536
Phosphorylation of ULK2 by MTOR (phosphorylation reaction; MTOR as enzyme, ULK2 as enzyme target). in-gel kinase assay, PMID 19225151
Phosphorylation of ATG13 by MTOR (phosphorylation reaction; MTOR as enzyme, ATG13 as enzyme target). in-gel kinase assay, PMID 19211835; in-gel kinase assay, epithelial cell, embryonic kidney cell line, PMID 19225151
Phosphorylation of STAT3 by MTOR (phosphorylation reaction; MTOR as enzyme, STAT3 as enzyme target). in-gel kinase assay, kidney cell line, PMID 10660304
Phosphorylation of AKT1S1 by MTOR (phosphorylation reaction; MTOR as enzyme, AKT1S1 as enzyme target). in-gel kinase assay, kidney cell line, PMID 17517883; protein kinase assay, kidney cell line, PMID 17517883; in-gel kinase assay, kidney cell line, PMID 17604271
Phosphorylation of ULK1 by MTOR (phosphorylation reaction; MTOR as enzyme, ULK1 as enzyme target). in-gel kinase assay, PMID 19225151
Phosphorylation of SGK1 by MTOR (phosphorylation reaction; MTOR as enzyme, SGK1 as enzyme target). in-gel kinase assay, epithelial cell, melanoma cell line, PMID 18570873
RHEB interacts with MTOR (physical association). pull down, kidney cell line, PMID 15854902; pull down, kidney cell line, PMID 18550814; anti tag coimmunoprecipitation, kidney cell line, PMID 16098514; anti tag coimmunoprecipitation, kidney cell line, PMID 15878852; pull down, kidney cell line, PMID 17470430; affinity chromatography technology, PMID 15854902; affinity chromatography technology, PMID 16915281; affinity chromatography technology, PMID 15772076; affinity chromatography technology, PMID 18550814; affinity chromatography technology, PMID 16098514
RHEBL1 interacts with MTOR (physical association). anti tag coimmunoprecipitation, kidney cell line, PMID 16098514; affinity chromatography technology, PMID 16098514
RPS6KB1 interacts with MTOR (physical association). coimmunoprecipitation, stromal cell, uterine endometrium, PMID 15760907; affinity chromatography technology, PMID 12150926; affinity chromatography technology, PMID 15899889; affinity chromatography technology, PMID 15905173; affinity chromatography technology, PMID 12150925; affinity chromatography technology, PMID 14679009; affinity chromatography technology, PMID 10971657; affinity chromatography technology, PMID 12718876; affinity chromatography technology, PMID 15760907
RPTOR interacts with MTOR (physical association). coimmunoprecipitation, kidney cell line, PMID 15268862; coimmunoprecipitation, kidney cell line, PMID 15809305; coimmunoprecipitation, kidney cell line, PMID 16603397; coimmunoprecipitation, epithelial cell, cervical cancer cell line, PMID 16962653; anti tag coimmunoprecipitation, kidney cell line, PMID 18676370; coimmunoprecipitation, kidney cell line, PMID 15467718; coimmunoprecipitation, T cell, T-lymphocyte cell line, PMID 16847060; coimmunoprecipitation, kidney cell line, PMID 17043309; coimmunoprecipitation, kidney cell line, PMID 17461779; coimmunoprecipitation, kidney cell line, PMID 17599906; anti bait coimmunoprecipitation, epithelial cell, cervical cancer cell line, PMID 18030348; coimmunoprecipitation, epithelial cell, cervical cancer cell line, PMID 18030348; coimmunoprecipitation, kidney cell line, PMID 18614546; coimmunoprecipitation, kidney cell line, PMID 17277771; coimmunoprecipitation, kidney cell line, PMID 17604271; coimmunoprecipitation, kidney cell line, PMID 16919458; coimmunoprecipitation, kidney cell line, PMID 12718876; coimmunoprecipitation, epithelial cell, melanoma cell line, PMID 18570873; coimmunoprecipitation, kidney tumor cell line, PMID 19114562; coimmunoprecipitation, kidney cell line, PMID 12150926; coimmunoprecipitation, kidney cell line, PMID 12150925; anti tag coimmunoprecipitation, kidney cell line, PMID 12150925; coimmunoprecipitation, kidney cell line, PMID 19145465; coimmunoprecipitation, kidney cell line, PMID 15066126; affinity chromatography technology, PMID 20427287; anti bait coimmunoprecipitation, PMID 19875983; affinity chromatography technology, PMID 15467718; affinity chromatography technology, PMID 15268862; affinity chromatography technology, PMID 17461779; affinity chromatography technology, PMID 21045808; affinity chromatography technology, PMID 15066126; affinity chromatography technology, PMID 16798736; affinity chromatography technology, PMID 15459249; affinity chromatography technology, PMID 16919458; affinity chromatography technology, PMID 12150926; affinity chromatography technology, PMID 12665511; affinity chromatography technology, PMID 16847060; affinity chromatography technology, PMID 17043309; affinity chromatography technology, PMID 16837165; affinity chromatography technology, PMID 16962653; affinity chromatography technology, PMID 16183647; affinity chromatography technology, PMID 12150925; affinity chromatography technology, PMID 12719976; affinity chromatography technology, PMID 16603397; affinity chromatography technology, PMID 12747827; affinity chromatography technology, PMID 16631613; anti bait coimmunoprecipitation, PMID 18955708; affinity chromatography technology, PMID 22544753; affinity chromatography technology, PMID 17386266; affinity chromatography technology, PMID 22356909; affinity chromatography technology, PMID 22493283; affinity chromatography technology, PMID 20169205; affinity chromatography technology, PMID 18722121; affinity chromatography technology, PMID 19145465; affinity chromatography technology, PMID 12718876; affinity chromatography technology, PMID 21177249; affinity chromatography technology, PMID 21071439; affinity chromatography technology, PMID 23297343; affinity chromatography technology, PMID 18505677; affinity chromatography technology, PMID 19446321; affinity chromatography technology, PMID 17565979; affinity chromatography technology, PMID 19619545; affinity chromatography technology, PMID 22258093; affinity chromatography technology, PMID 21321085; affinity chromatography technology, PMID 19875983; solid phase assay, PMID 21614075; anti bait coimmunoprecipitation, PMID 23953116; proximity ligation assay, PMID 23953116; anti bait coimmunoprecipitation, PMID 24375676; affinity chromatography technology, PMID 23911927; affinity chromatography technology, PMID 24403073; affinity chromatography technology, PMID 24337580; affinity chromatography technology, PMID 18030348; affinity chromatography technology, PMID 18519641; affinity chromatography technology, PMID 18570873; affinity chromatography technology, PMID 18955708; affinity chromatography technology, PMID 19114562; anti bait coimmunoprecipitation, PMID 23263282
RRAGB interacts with MTOR (physical association). anti tag coimmunoprecipitation, kidney cell line, PMID 18497260; affinity chromatography technology, PMID 24337580
RRAGC interacts with MTOR (physical association). anti tag coimmunoprecipitation, kidney cell line, PMID 18497260; affinity chromatography technology, PMID 21981924; affinity chromatography technology, PMID 24337580
SUZ12 interacts with MTOR (physical association). anti bait coimmunoprecipitation, epithelial cell, prostate gland, PMID 24457600; affinity chromatography technology, PMID 24457600
TELO2 physically interacts with MTOR (physical interaction). anti tag coimmunoprecipitation, epithelial cell, cervical cancer cell line, PMID 18160036; pull down, PMID 18160036
YWHAQ interacts with MTOR (physical association). coimmunoprecipitation, T cell, T-lymphocyte cell line, PMID 10664457
YWHAZ physically interacts with MTOR (physical interaction). pull down, PMID 15161933